Curated chemical-gene interactions, Comparative Toxicogenomics Database
Organism: Musca domestica

The compound results in increased activity of protein:
- HISCL1 (PMID 27139242)

Compound: 2-(3-trifluoromethylphenyl)histamine (MeSH C092716)
